MNXR147529: palmitoyl-CoA:dolichol O-palmitoyltransferase

Reaction: hexadecanoyl-CoA (MNXM1106160) + di-trans,poly-cis-dolichol (MNXM147098) = CoA (MNXM727276) + dolichyl hexadecanoate (MNXM737518)
Mass and charge balanced.
EC numbers: 2.3.1.123 (dolichol O-acyltransferase)

The same reaction in each source database:
- KEGG R02138 (palmitoyl-CoA:dolichol O-palmitoyltransferase): Palmitoyl-CoA + Dolichol <=> CoA + Dolichyl palmitate
